MNXR167556: acyl-CoA oxidase

Reaction: a (2E)-enoyl-CoA + H2O2 = a 2,3-saturated acyl-CoA + O2
Not balanced or not checked.
Compounds:
- a (2E)-enoyl-CoA (MNXM1364410; chebi:58856), C24H33N7O17P3S*, charge -4, SMILES [*]/C=C/C(=O)SCCNC(=O)CCNC(=O)[C@H](O)C(C)(C)COP(=O)([O-])OP(=O)([O-])OC[C@H]1O[C@@H](N2C=NC3=C2N=CN=C3N)[C@H](O)[C@@H]1OP(=O)([O-])[O-]
- H2O2 (MNXM732620; chebi:16240), H2O2, charge 0, SMILES [H]OO[H]
- a 2,3-saturated acyl-CoA (MNXM726999; chebi:65111), C24H35N7O17P3S*, charge -4, SMILES [*]CCC(=O)SCCNC(=O)CCNC(=O)[C@H](O)C(C)(C)COP(=O)([O-])OP(=O)([O-])OC[C@H]1O[C@@H](N2C=NC3=C2N=CN=C3N)[C@H](O)[C@@H]1OP(=O)([O-])[O-]
- O2 (MNXM735438; chebi:15379), O2, charge 0, SMILES O=O
EC numbers: 1.3.3.6 (acyl-CoA oxidase)

The same reaction in each source database:
- Rhea 38959: a 2,3-saturated acyl-CoA + O2 = a (2E)-enoyl-CoA + H2O2
